Dimethylallyl diphosphate biosynthesis in Neisseria meningitidis serogroup B (strain ATCC BAA-335 / MC58)

Class: Isoprenoid biosynthesis

Sub-pathway: dimethylallyl diphosphate from (2E)-4-hydroxy-3-methylbutenyl diphosphate
Step 1 of 1: 4-hydroxy-3-methylbut-2-enyl diphosphate reductase, gene ispH (NMB1831), UniProt P65192, EC 1.17.7.4
  isopentenyl diphosphate + 2 oxidized [2Fe-2S]-[ferredoxin] + H2O = (2E)-4-hydroxy-3-methylbut-2-enyl diphosphate + 2 reduced [2Fe-2S]-[ferredoxin] + 2 H(+) [RHEA:24488]
  dimethylallyl diphosphate + 2 oxidized [2Fe-2S]-[ferredoxin] + H2O = (2E)-4-hydroxy-3-methylbut-2-enyl diphosphate + 2 reduced [2Fe-2S]-[ferredoxin] + 2 H(+) [RHEA:24825]
  Cofactors: [4Fe-4S] cluster
  Evidence for the pathway: by sequence model
